hsa-miR-323b-3p
Homo sapiens, miRTarBase

Content: experimentally tested microRNA to target interactions; genes are those of the organism named

Repressed targets with strong evidence (2):
- MIR9-2HG (MIR9-2 host gene): FACS, Immunohistochemistry (IHC), qRT-PCR, Western blotting (site CUAGCUGUAUGAGUGUAUUGGU); PMID 31908480
- NFIB (nuclear factor I B): FACS, Immunohistochemistry (IHC), qRT-PCR, Western blotting (site AUGAUAAGCUAGUUUUAUUGGU); PMID 31908480

Weak evidence from HITS-CLIP, PMID 19536157 (6):
BTLA, CREB5, ERBB3, GARIN1A, IGFBP5, SEC62

Weak evidence from HITS-CLIP, PMID 21572407 (1):
TMEM184B

Weak evidence from HITS-CLIP, PMID 23313552 (6):
QPCTL, MICA, DENND5B, SPAG9, ENAH, NUDT16

Weak evidence from HITS-CLIP, PMID 23824327 (3):
CBS TFCP2 KIF1C

Weak evidence from PAR-CLIP, PMID 20371350 (1):
BTF3L4

Weak evidence from PAR-CLIP, PMID 21572407 (4):
- CLIP4 (CAP-Gly domain containing linker protein family member 4)
- BLTP3A (bridge-like lipid transfer protein family member 3A)
- ZNF117 (zinc finger protein 117)
- MED21 (mediator complex subunit 21)

Weak evidence from PAR-CLIP, PMID 22012620 (8):
RRP8 CD226 ATP6V1B2 TRIM4 ZFP42 ARL9 WAPL C6orf47

Weak evidence from PAR-CLIP, PMID 22100165 (3):
- ZWINT (ZW10 interacting kinetochore protein)
- SLC5A7 (solute carrier family 5 member 7)
- KARS1 (lysyl-tRNA synthetase 1)

Weak evidence from PAR-CLIP, PMID 22291592 (3):
- INO80B (INO80 complex subunit B)
- NARS1 (asparaginyl-tRNA synthetase 1)
- COL9A2 (collagen type IX alpha 2 chain)

Weak evidence from PAR-CLIP, PMID 23446348 (1):
- ZNF207 (zinc finger protein 207)

Weak evidence from PAR-CLIP, PMID 23592263 (4):
CRYZ, FOS, SH3BP5, TMEM64

Weak evidence from PAR-CLIP, PMID 24398324 (1):
- CCND1 (cyclin D1)

Weak evidence from PAR-CLIP, PMID 26701625 (1):
RTL10

Weak evidence from PAR-CLIP, PMID 27292025 (2):
NUDT9 DAD1
